The Proton-dependent Oligopeptide Transporter (POT/PTR) Family (TC 2.A.17) (part 1 of 2)
============================================================

Transporter Classification Database family. Class 2: Electrochemical Potential-driven Transporters; subclass 2.A: Porters (uniporters, symporters, antiporters). Superfamily: Major Facilitator (MFS) Superfamily. 57 transport systems.

2.A.17.1.1  Di- or tripeptide:H+ symporter of 497 aas and 13 or 14 TMSs. DtpT is specific for di- and tripeptides, with the highest affinities for peptides with at least one hydrophobic residue. The effect of the hydrophobicity, size, or charge of the amino acid was different for the amino- and carboxyl-terminal positions of dipeptides. Free amino acids, omega-amino fatty acidss, and peptides with more than three amino acid residues do not interact with DtpT. For high-affinity interaction, the peptides need to have free amino and carboxyl termini, amino acids in the L configuration, and trans-peptide bonds. Comparison of the specificity of DtpT with those of the eukaryotic homologues PepT(1) and PepT(2) showed that the bacterial transporter is more restrictive in its substrate recognition. (Fang et al. 2000).
  Example: DtpT of Lactococcus lactis (P0C2U2) [Bacteria]
  Substrates: hydron, tripeptide, dipeptide
  Protein: dtpT (P0C2U2) - Di-/tripeptide transporter - Lactococcus lactis subsp. lactis (strain IL1403) (Streptococcus lactis) - 13 TMS - Cell membrane / Multi-pass membrane protein
  PMIDs: 11337471
  Pfam: PF00854

2.A.17.1.2  The di/tripeptide:H+ symport permease, TppB (DtpA or YdgR) (transports di and tripeptides and peptidomimetics such as aminocephalosporins (Weitz et al., 2007). The transporter has two alternate conformations, one of which is promoted by inhbitor binding (Bippes et al. 2013). Five major conformational states of DtpA are adopted during the transport cycle. These include key metastable states and transitions underlying the transport cycle. Intra- and interhelical interactions drive conformational changes by inducing bending and rotation of helices lining the pore, resulting in its opening and closure (Singh et al. 2025).
  Example: TppB of E. coli (P77304) [Bacteria]
  Substrates: hydron, tripeptide, dipeptide, 7beta-aminocephalosporanic acid
  Protein: dtpA (P77304) - Dipeptide and tripeptide permease A - Escherichia coli (strain K12) - 14 TMS - Cell inner membrane / Multi-pass membrane protein
  Structures: 6GS1, 6GS4, 6GS7
  PMIDs: 9097039, 9278503, 16738553, 15175316, 15919996, 17158458
  Pfam: PF00854

2.A.17.1.3  The dipeptide/tripeptide:H+ symport permease, DtpB (YhiP) (transports glycyl-sarcosine (Gly-Sar) with low affinity (6mM) and the toxic dipeptide, alafosfalin (Harder et al., 2008)BacteriaDtpB of E. coli (P36837)
  Substrates: hydron, tripeptide, dipeptide
  Protein: dtpB (P36837) - Dipeptide and tripeptide permease B - Escherichia coli (strain K12) - 14 TMS - Cell inner membrane / Multi-pass membrane protein
  PMIDs: 8041620, 9278503, 16738553, 15919996
  Pfam: PF00854

2.A.17.1.4  DtpD (YbgH) peptide transporter. A projection structure at 19 Å resolution and a high resolution x-ray structure are available; Casagrande et al., 2009; Zhao et al. 2014). Glu21 is the only conserved proton-titratable amino acyl residue (among POTs) that is located in the central cavity, and it is critical for in vivo transport (Zhao et al. 2014).
  Example: DtpD of E. coli (P75742) [Bacteria]
  Substrates: peptide
  Protein: dtpD (P75742) - Dipeptide permease D - Escherichia coli (strain K12) - 14 TMS - Cell inner membrane / Multi-pass membrane protein
  Structures: 4Q65
  PMIDs: 8905232, 9278503, 16738553, 15919996
  Pfam: PF00854

2.A.17.1.5  Peptide transporter, YjdL (preference for di-peptides) (Ernst et al., 2009; Gabrielsen et al., 2011; Jensen et al., 2011). The motif, ExxERFxxYY has been shown to be involved in proton translocation, and the nearby K117 may play a dual role in protonation and substrate binding (Jensen et al. 2014).
  Example: YjdL of E. coli (P39276) [Bacteria]
  Substrates: peptide
  Protein: dtpC (P39276) - Dipeptide and tripeptide permease C - Escherichia coli (strain K12) - 14 TMS - Cell inner membrane / Multi-pass membrane protein
  PMIDs: 7610040, 9278503, 16738553, 15919996, 19703419
  Pfam: PF00854

2.A.17.1.6  POT famiy di- and tri-peptide porter, DtpT. 3-d structures (PDB:24APS; 5MMT: 5D58' 5D59) are available for an inward open conformation. A hinge-like movement in the C-terminal half facilitates opening of an intracellular gate controlling access to a central peptide binding site. Salt bridges may orchestrate alternating access (Solcan et al., 2012; Quistgaard et al. 2017).
  Example: Peptide porter, DtpT of Streptococcus thermophilus (Q5M4H8) [Bacteria]
  Substrates: tripeptide, dipeptide
  Protein: Q5M4H8 - Di-or tripeptide:H+ symporter - Streptococcus thermophilus (strain ATCC BAA-250 / LMG 18311) - 14 TMS - Membrane / Multi-pass membrane protein
  Structures: 4APS, 4D2B, 4D2C, 4D2D, 4XNI, 4XNJ, 5D58, 5D59, 5D6K, 5MMT, 5OXK, 5OXL, 5OXM, 5OXN, 5OXO, 5OXP, 5OXQ, 6EIA, 6FMR, 6FMY, 6GHJ
  PMIDs: 15543133
  Pfam: PF00854

2.A.17.1.7  Peptide uptake transporter of 496 aas, POT. The 3-d structure has been determined to 1.9Å resolution leading to a proposed mechanism (Doki et al. 2013). Glu310 first may bind the carboxyl group of the peptide substrate. Then deprotonation of Glu310 in the inward open state triggers the release of the bound peptide toward the intracellular space, and salt bridge formation between Glu310 and Arg43 induces the transition state to the occluded conformation.
  Example: POT of Geobacillus kaustophilus [Firmicutes]
  Substrates: peptide
  Protein: Q5KYD1 - Di-tripeptide ABC transporter (Permease) - Geobacillus kaustophilus (strain HTA426) - 14 TMS - Membrane / Multi-pass membrane protein
  Structures: 4IKV, 4IKW, 4IKX, 4IKY, 4IKZ

2.A.17.1.8  Proton-coupled oligopeptide uptake transporter of 485 aas and 14 TMSs, DtpT or Pot. Expression of the encoded gene is upregulated upon infection. Transports di- and tripeptides but can not accumulate peptides with a positively charged residue in the C-terminal position. An aromatic residue patch in the active site of the transporter may be responsible for it's unusual specificity (Sharma et al. 2016).
  Example: DtpT of Neisseria meningitidis
  Substrates: peptide
  Protein: Q9JXB5 - Peptide transporter - Neisseria meningitidis serogroup B (strain MC58) - 14 TMS - Membrane / Multi-pass membrane protein

2.A.17.1.9  Di-/tripeptide transporter DtpT of 501 aas with 13 TMSs. DtpT plays an important role in biofilm formation and stress resistance in foodborne Staphylococcus aureus RMSA49 (Wu et al. 2025).
  Example: DtpT of Staphylococcus aureus
  Substrates: tripeptide, dipeptide
  Protein: SIM78163.1 - Staphylococcus aureus

2.A.17.2.1  Peptide:H+ symporter Plants PTR2-A of Arabidopsis thaliana
  Substrates: hydron, peptide
  Protein: ptr2 (Q9P380) - Probable peptide transporter ptr2 - Schizosaccharomyces pombe (strain 972 / ATCC 24843) (Fission yeast) - 12 TMS - Membrane / Multi-pass membrane protein
  PMIDs: 7919993, 11859360, 10759889, 18257517
  Pfam: PF00854

2.A.17.2.2  Peptide:H+ symporter (dipeptides and tripeptides preferred (Cai et al., 2007). Substrate preference is altered by mutations in the fifth TMS of Ptr2p (Hauser et al. 2013).
  Example: PTR2 of Saccharomyces cerevisiae [Yeast]
  Substrates: hydron, peptide
  Protein: PTR2 (P32901) - Peptide transporter PTR2 - Saccharomyces cerevisiae (strain ATCC 204508 / S288c) (Baker's yeast) - 12 TMS - Membrane / Multi-pass membrane protein
  PMIDs: 8264579, 8154186, 8196765, 11875433, 16847258, 17330950, 18407956
  Pfam: PF00854

2.A.17.2.3  Dipeptide uptake porter, Ptr2. Transports dipeptides such as Ala-Leu, Ala-Tyr and Tyr-Ala (Belmondo et al. 2014).
  Example: Ptr2 of Rhizophagus irregularis (Arbuscular mycorrhizal fungus) (Glomus intraradices) [Fungi]
  Substrates: dipeptide
  Protein: U9UKY5 - Uncharacterized protein - Rhizophagus irregularis (strain DAOM 181602 / DAOM 197198 / MUCL 43194) (Arbuscular mycorrhizal fungus) - 12 TMS - Membrane / Multi-pass membrane protein

2.A.17.2.4  Di- and tripeptide uptake transporter, Ptr2 of 577 aas and 12 TMSs. The ptr2 gene showed increased expression upon interaction with the plant-pathogenic fungus Botrytis cinerea, suggesting that it is involved in the mycoparasitic process. Its expression was triggered by nitrogen starvation (Vizcaíno et al. 2006).
  Example: Ptr2 of Trichoderma harzianum (Hypocrea lixii)
  Substrates: tripeptide, dipeptide
  Protein: Q1MU37 - Putative peptide transporter - Trichoderma harzianum - 12 TMS - Membrane / Multi-pass membrane protein

2.A.17.2.5  Oligopeptide transporter of 576 aas and 12 TMSs, PTR22. Transports a variety of peptides as well as derivatives of antifungal agents, such as chlorotetaine and lysyl-cholortetaine (Liu et al. 2018).
  Example: PTR22 of Candida albicans (Yeast)
  Substrates: peptide
  Protein: PTR22 (Q59ST2) - Ptr22p - Candida albicans (strain SC5314 / ATCC MYA-2876) (Yeast) - 12 TMS - Membrane / Multi-pass membrane protein

2.A.17.3.1  Dual affinity Nitrate/Chlorate symporter, Nrt1.1; CHL1 of 590 aas and 12 TMSs in a 6 + 6 TMS arrangement (Martin et al., 2008). The low affinity form is a homo-dimer and has Thr101 in the non-phosphorylated form; the high affinty form (0.1 micromolar Km) is a monomer and has Thr101 phosphorylated (Sun and Zheng 2015). Rehmannia glutinosa (Chinese foxglove) has 18 ntr1 genes encoding proteins of 419 to 601 aas with 7 - 12 TMSs. They are found primarily in the plasma membranes of various plant tissues (Gu et al. 2021).
  Example: Ntr1.1/CHL1 of Arabidopsis thaliana [Plants]
  Substrates: chlorate, nitrate
  Protein: NPF6.3 (Q05085) - Protein NRT1/ PTR FAMILY 6.3 - Arabidopsis thaliana (Mouse-ear cress) - 12 TMS - Membrane / Multi-pass membrane protein
  Structures: 4OH3, 5A2N, 5A2O
  PMIDs: 8453665, 11130712, 14593172
  Pfam: PF00854

2.A.17.3.2  Histidine or peptide:H+ symporter of 585 aas and 12 TMSs. It mediates the transport of di- and tripeptides with high affinity, low capacity (Rentsch et al. 1995).
  Example: PTR2-B (NTR1) of Arabidopsis thaliana [Plants]
  Substrates: hydron, peptide, histidine
  Protein: NPF8.3 (P46032) - Protein NRT1/ PTR FAMILY 8.3 - Arabidopsis thaliana (Mouse-ear cress) - 11 TMS - Vacuole membrane / Multi-pass membrane protein
  PMIDs: 8587981, 8033999, 10617197, 14593172, 16618929
  Pfam: PF00854

2.A.17.3.3  Nitrate (chlorate) or histidine:H+ symporter of 589 aas and 12 TMSs, Ntr1. Its structural gene is specifically expressed in the floral nectaries of Brassica species (Song et al. 2000).
  Example: RCH2 of Brassica napus [Plants]
  Substrates: hydron, nitrate, histidine
  Protein: LOC106401302 (Q43390) - RCH2 - Brassica napus (Rape) - 12 TMS - Membrane / Multi-pass membrane protein
  PMIDs: 12228545
  Pfam: PF00854

2.A.17.3.4  Peptide transporter, PTR3-A (induced by histidine, leucine and phenylalanine in cotyledons and lower leaves; involved in stress tolerance in seeds during germination and in defense against virulent bacterial pathogens) (Karim et al., 2007; Karim et al., 2005)PlantsPTR3-A of Arabidopsis thaliana (Q9FNL7)
  Substrates: peptide
  Protein: NPF5.2 (Q9FNL7) - Protein NRT1/ PTR FAMILY 5.2 - Arabidopsis thaliana (Mouse-ear cress) - 12 TMS - Membrane / Multi-pass membrane protein
  PMIDs: 9405937, 14593172, 15889294, 17143616
  Pfam: PF00854

2.A.17.3.5  The nitrate excretion transporter1, NaxT1, og 558 aas and 13 TMSs in a 7 + 6 TMS arrangement (in the plasma membranes of plant cells).
  Example: NaxT1 of Arabidopsis thaliana (Q9M1E2) [Plants]
  Substrates: nitrate
  Protein: NPF2.7 (Q9M1E2) - Protein NRT1/ PTR FAMILY 2.7 - Arabidopsis thaliana (Mouse-ear cress) - 13 TMS - Cell membrane / Multi-pass membrane protein
  PMIDs: 11130713
  Pfam: PF00854

2.A.17.3.6  Chloroplast nitrite uptake system, Nitr1-L (Sugiura et al., 2007)PlantsNitr1-L of Arabidopsis thaliana (Q9SX20)
  Substrates: nitrite
  Protein: NPF3.1 (Q9SX20) - Protein NRT1/ PTR FAMILY 3.1 - Arabidopsis thaliana (Mouse-ear cress) - 12 TMS - Nucleus
  PMIDs: 11130712
  Pfam: PF00854

2.A.17.3.7  The root dipeptide/tripeptide transporter, PTRI (Komarova et al., 2008). Transport is electrogenic and dependent on protons. Leak currents are inhibited by Phe-Ala when this peptide binds at the active site with high affinity (Hammes et al., 2010).
  Example: PTR1 of Arabidopsis thaliana (Q9M390) [Plants]
  Substrates: tripeptide, dipeptide
  Protein: NPF8.1 (Q9M390) - Protein NRT1/ PTR FAMILY 8.1 - Arabidopsis thaliana (Mouse-ear cress) - 11 TMS - Cell membrane / Multi-pass membrane protein
  PMIDs: 11130713, 14593172, 15500465, 18753286
  Pfam: PF00854

2.A.17.3.8  The germinating pollen dipeptide/tripeptide transporter, PTR5 (Komarova et al., 2008). Transport is electrogenic and dependent on protons. Leak currents are inhibited by Phe-Ala when this peptide binds at the active site with high affinity (Hammes et al., 2010).
  Example: PTR5 of Arabidopsis thaliana (Q0WR84) [Plants]
  Substrates: tripeptide, dipeptide
  Protein: NPF8.2 (Q9LFB8) - Protein NRT1/ PTR FAMILY 8.2 - Arabidopsis thaliana (Mouse-ear cress) - 11 TMS - Cell membrane / Multi-pass membrane protein
  PMIDs: 11130714, 14593172, 18753286
  Pfam: PF00854

2.A.17.3.9  solute carrier family 15, member 3, SLC15A3, OCTP, PHT2, PHT3, of 581 aas and 12 TMSs in a 3 + 3 + 3 + 3 TMS arrangement. It is a histidine + di- and tri-peptide uptake transporter in immune cells (Verri et al. 2016). The functions, regulation and pathophysiology of PHT2 and PHT1, specifically in immunoregulation have been reviewed (Dong et al. 2023).
  Example: SLC15A3 of Homo sapiens [Animals]
  Substrates: tripeptide, dipeptide
  Protein: SLC15A3 (Q8IY34) - Solute carrier family 15 member 3 - Homo sapiens (Human) - 12 TMS - Lysosome membrane / Multi-pass membrane protein
  PMIDs: 16554811, 15489334, 17897319
  Pfam: PF00854

2.A.17.3.10  solute carrier family 15, member 5. Function unknown as of 1/17, but probably a di- and tri-peptide uptake porter (Verri et al. 2016). The tissue expression profile has been reported (Sreedharan et al. 2011).
  Example: SLC15A5 of Homo sapiens [Animals]
  Substrates: tripeptide, dipeptide
  Protein: SLC15A5 (A6NIM6) - Solute carrier family 15 member 5 - Homo sapiens (Human) - 11 TMS - Membrane / Multi-pass membrane protein
  PMIDs: 16541075
  Pfam: PF00854

2.A.17.3.11  Solute carrier family 15 member 4 (Peptide transporter 4) (Peptide/histidine transporter 1) (hPHT1; SLC15A4; ) is present in immune cells (Verri et al. 2016). It is a proton-coupled amino-acid transporter that mediates the transmembrane transport of L-histidine and some di- and tripeptides from inside the lysosome to the cytosol, and plays a key role in innate immune responses (Bhardwaj et al. 2006, Kobayashi et al. 2014, Song et al. 2018). It is able to transport a variety of di- and tripeptides, including carnosine and some peptidoglycans peptides (Song et al. 2018; Oppermann et al. 2019). Transport activity is pH-dependent and maximized in the acidic lysosomal environment. It is involved in the detection of microbial pathogens by toll-like receptors (TLRs) and NOD-like receptors (NLRs), probably by mediating transport of bacterial peptidoglycan fragments across the endolysosomal membrane: it catalyzes the transport of certain bacterial peptidoglycan-derived peptides, such as muramyl dipeptide, the NOD2 ligand, and L-alanyl-gamma-D-glutamyl-meso-2,6-diaminoheptanedioate (tri-DAP), the NOD1 ligand (Kobayashi et al. 2014, Song et al. 2018). Byrnes et al. 2022 reviewed three specific mechanisms by which autophagy can regulate metabolism: A) nutrient regeneration, B) quality control of organelles, and C) signaling protein regulation. PHT1 is a histidine/oligopeptide transporter with an essential role in Toll-like receptor innate immune responses. It can act as a receptor by recruiting the adaptor protein TASL which leads to type I interferon production via IRF5 (Custódio et al. 2023). Persistent stimulation of this signalling pathway is involved in the pathogenesis of systemic lupus erythematosus (SLE). The authors presented the Cryo-EM structure of PHT1 stabilized in the outward-open conformation and proposed a model of the PHT1-TASL complex, in which the first 16 N-terminal TASL residues that fold into a helical structure that binds in the central cavity of the inward-open conformation of PHT1. This work suggests the molecular basis of PHT1/TASL mediated type I interferon production (Custódio et al. 2023). PHT1 substrate selectivity, as well as the transport kinetics of the identified substrates have been characterized (Pujol-Giménez et al. 2024). Slc14A4 is an emerging therapeutic target for systemic lupus erythematosus (Wang et al. 2025).
  Example: SLC15A4 of Homo sapiens [Animals]
  Substrates: peptide, tripeptide, dipeptide, carnosine, histidine, peptidoglycan
  Protein: SLC15A4 (Q8N697) - Solute carrier family 15 member 4 - Homo sapiens (Human) - 12 TMS - Membrane / Multi-pass membrane protein
  PMIDs: 15498874, 14702039, 15489334, 11741232, 11741260, 16289537
  Pfam: PF00854

2.A.17.3.12  Putative peptide/nitrate transporter At3g25280
  Example: At3g25280 of Arabidopsis thaliana [Plants]
  Substrates: nitrate, peptide
  Protein: NPF4.2 (Q9LSE8) - Protein NRT1/ PTR FAMILY 4.2 - Arabidopsis thaliana (Mouse-ear cress) - 12 TMS - Membrane / Multi-pass membrane protein
  PMIDs: 10819329, 17481610, 20501909
  Pfam: PF00854

2.A.17.3.13  Probable peptide transporter At1g52190PlantsAt1g52190 of Arabidopsis thaliana
  Substrates: peptide
  Protein: NPF1.2 (Q9M817) - Protein NRT1/ PTR FAMILY 1.2 - Arabidopsis thaliana (Mouse-ear cress) - 12 TMS - Membrane / Multi-pass membrane protein
  PMIDs: 11130712, 14593172, 17481610, 17586839, 19376835
  Pfam: PF00854

2.A.17.3.14  Nitrate transporter 1.6
  Example: NRT1.6 of Arabidopsis thaliana [Plants]
  Substrates: nitrate
  Protein: NPF2.12 (Q9LFX9) - Protein NRT1/ PTR FAMILY 2.12 - Arabidopsis thaliana (Mouse-ear cress) - 12 TMS - Cell membrane / Multi-pass membrane protein
  PMIDs: 19050168, 11130712, 17481610, 20501909
  Pfam: PF00854

2.A.17.3.15  Nitrate transporter 1.7
  Example: NRT1.7 of Arabidopsis thaliana [Plants]
  Substrates: nitrate
  Protein: NPF2.13 (Q8RX77) - Protein NRT1/ PTR FAMILY 2.13 - Arabidopsis thaliana (Mouse-ear cress) - 12 TMS - Cell membrane / Multi-pass membrane protein
  PMIDs: 11130712, 14593172, 14506206, 17481610, 19734434, 19376835, 20501909
  Pfam: PF00854

2.A.17.3.16  Nitrate transporter 1.2 (Nitrate transporter NTL1; NRT1:2; PRT family protein 4.6; NPF4.6; AIT1). Low-affinity proton-dependent nitrate transporter involved in constitutive nitrate uptake but not histidine or dipeptides transport. Involved in (+)-abscisic acid (ABA) transport, but not in gibberellin, indole-3-acetic acid or jasmonic acid import; ABA and nitrate do not compete for substrate uptake (Kanno et al. 2013). Arabidopsis NPF4.6 and NPF5.1 control the leaf stomatal aperture by regulating abscisic acid transport (Shimizu et al. 2021). NPF4.6 is expressed in vascular tissues and guard cells, and it positively regulates stomatal closure in leaves (Shimizu et al. 2021).
  Example: NRT1.2 of Arabidopsis thaliana [Plants]
  Substrates: nitrate, (+)-abscisic acid
  Protein: NPF4.6 (Q8H157) - Protein NRT1/ PTR FAMILY 4.6 - Arabidopsis thaliana (Mouse-ear cress) - 12 TMS - Membrane / Multi-pass membrane protein
  PMIDs: 10449574, 11130712, 14593172, 12668777, 16478044, 17481610, 20501909
  Pfam: PF00854

2.A.17.3.17  Transporter for glucosinolates, GTR1, (aliphatic but not indole glucosinolates such as 4-methylthiobutyl glucosinolate, major defence compounds, translocated to seeds on maturation) as well as gibberellic acid and jasmonoyl-L-isoleucine, GTR1 or NPF2.10, of 636 aas and 12 TMSs (Nour-Eldin et al. 2012; Ishimaru et al. 2017). Regulated at the transcriptional level, but also postranslationally. Dimerization of GTR1, possibly induced by dephosphorylation of a Thr residue, regulates its plasma membrane localization, leading to increased transport of glucosinolates and gibberellic acid (Ishimaru et al. 2017). Homologues have been found and characterized in Chinese kale (Jiang et al. 2019).
  Example: GTR1 of Arabidopsis thaliana [Plants]
  Substrates: alkylglucosinolate, glucoerucin, N-[(+)-12-hydroxy-7-isojasmonyl]isoleucine, gibberellin A3
  Protein: NPF2.10 (Q944G5) - Protein NRT1/ PTR FAMILY 2.10 - Arabidopsis thaliana (Mouse-ear cress) - 12 TMS - Membrane / Multi-pass membrane protein
  PMIDs: 11130713, 14593172, 14506206, 15308754, 17481610, 20501909
  Pfam: PF00854